Organism: Aspergillus nomiae NRRL 13137
Core enzymes: HR-PKS, NRPS

Genes, in cluster order
- rstn1 (ANOM_001442; XP_015411290.1): methyltransferase Rstn1
- rstn2 (ANOM_001443; XP_015411243.1): cytochrome P450 monooxygenase (CYP51) Rstn2
- rstn3 (ANOM_001444; XP_015411291.1): polyketide synthase Rstn3
- rstn4: short-chain dehydrogenase/reductase Rstn4
- rstn5: epoxide hydrolase Rstn5
- rstn6 (ANOM_001445; XP_015411244.1): FAD-dependent monooxygenase Rstn6
- rstn7 (ANOM_001446; XP_015411292.1): trans-acting enoylreductase Rstn7
- rstn8 (ANOM_001447; XP_015411293.1): nonribosomal peptide synthetase Rstn8

References: PMID 33857369, doi:10.1021/jacs.1c01516

The cluster makes restricticin (FunBGCs FBGC00529).